Organism: Homo sapiens
Source: HGNC, mainclass

Members (2):
- DHDDS, NUS1

Category: Dehydrodolichyl diphosphate synthase